Pentose phosphate pathway in Yarrowia lipolytica
Subsystem of iYali, a genome-scale metabolic model of Yarrowia lipolytica. It holds 15 reactions and 12 genes.

- D-fructose 1-phosphate <-> D-glyceraldehyde + dihydroxyacetone phosphate in the cytoplasm. D-fructose 1-phosphate D-glyceraldehyde-3-phosphate-lyase (EC 4.1.2.13), encoded by YALI0E26004g. Reaction included due to orthology and bidirectional BLAST with S. cerevisiae gene, added by getModelFromHomology
- D-fructose 1,6-bisphosphate <-> dihydroxyacetone phosphate + glyceraldehyde 3-phosphate in the cytoplasm. fructose-bisphosphate aldolase (EC 4.1.2.13), encoded by YALI0E26004g. PMID 8435847. Reaction included due to orthology and bidirectional BLAST with S. cerevisiae gene, added by getModelFromHomology
- sedoheptulose 1,7-bisphosphate <-> D-erythrose 4-phosphate + dihydroxyacetone phosphate in the cytoplasm. sedoheptulose 1,7-bisphosphate D-glyceraldehyde-3-phosphate-lyase (EC 4.1.2.13), encoded by YALI0E26004g. Reaction included due to orthology and bidirectional BLAST with S. cerevisiae gene, added by getModelFromHomology
- glyceraldehyde 3-phosphate + sedoheptulose 7-phosphate <-> D-erythrose 4-phosphate + D-fructose 6-phosphate in the cytoplasm. transaldolase (EC 2.2.1.2), encoded by YALI0F15587g. PMID 8300619. Reaction included due to orthology and bidirectional BLAST with S. cerevisiae gene, added by getModelFromHomology
- D-erythrose 4-phosphate + D-xylulose 5-phosphate <-> D-fructose 6-phosphate + glyceraldehyde 3-phosphate in the cytoplasm. transketolase 2 (EC 2.2.1.1), encoded by YALI0E06479g. Reaction included due to orthology and bidirectional BLAST with S. cerevisiae gene, added by getModelFromHomology
- D-xylulose 5-phosphate + ribose-5-phosphate <-> glyceraldehyde 3-phosphate + sedoheptulose 7-phosphate in the cytoplasm. transketolase 1 (EC 2.2.1.1), encoded by YALI0E06479g. PMID 8268320. Reaction included due to orthology and bidirectional BLAST with S. cerevisiae gene, added by getModelFromHomology
- 2-deoxy-D-ribose + ATP -> 2-deoxy-D-ribose 5-phosphate + ADP + H+ in the cytoplasm. deoxyribokinase (EC 2.7.1.15), encoded by YALI0B14927g. Reaction curated in iYali4.0
- D-fructose 1,6-bisphosphate + H2O -> D-fructose 6-phosphate + phosphate in the cytoplasm. fructose-bisphosphatase (EC 3.1.3.11), encoded by YALI0A15972g. Reaction included due to orthology and bidirectional BLAST with S. cerevisiae gene, added by getModelFromHomology
- D-glucose 6-phosphate + NADP(+) -> 6-O-phosphono-D-glucono-1,5-lactone + H+ + NADPH in the cytoplasm. glucose 6-phosphate dehydrogenase (EC 1.1.1.49), encoded by YALI0E22649g. PMID 2269430. Reaction included due to orthology and bidirectional BLAST with S. cerevisiae gene, added by getModelFromHomology
- 6-O-phosphono-D-glucono-1,5-lactone + H2O -> 6-phospho-D-gluconate + H+ in the cytoplasm. 6-phosphogluconolactonase (EC 3.1.1.31), encoded by YALI0C19085g or YALI0E11671g. PMID 14454532.
- 6-phospho-D-gluconate + NADP(+) -> carbon dioxide + D-ribulose 5-phosphate + NADPH in the cytoplasm. phosphogluconate dehydrogenase (EC 1.1.1.44), encoded by YALI0B15598g. PMID 24626. Reaction included due to orthology and bidirectional BLAST with S. cerevisiae gene, added by getModelFromHomology
- D-ribulose 5-phosphate <-> ribose-5-phosphate in the cytoplasm. ribose-5-phosphate isomerase (EC 5.3.1.6), encoded by YALI0B06941g. PMID 9763699. Reaction included due to bidirectional BLAST with S. cerevisiae gene, added by getModelFromHomology
- D-ribulose 5-phosphate <-> D-xylulose 5-phosphate in the cytoplasm. ribulose 5-phosphate 3-epimerase (EC 5.1.3.1), encoded by YALI0C11880g. PMID 9032985. Reaction included due to orthology and bidirectional BLAST with S. cerevisiae gene, added by getModelFromHomology
- ATP + D-ribose -> ADP + H+ + ribose-5-phosphate in the cytoplasm. ribokinase (EC 2.7.1.15), encoded by YALI0B14927g. PMID 1964349. Reaction curated in iYali4.0
- D-gluconate + ATP -> 6-phospho-D-gluconate + ADP + H+ in the cytoplasm. ATP:D-Gluconate 6-phosphotransferase (EC 2.7.1.12), encoded by YALI0F07821g. Reaction curated by previous model reconstruction (iNL895, iYL619_PCP, etc.)

Genes: YALI0C19085g, YALI0E11671g, YALI0E26004g, YALI0B14927g, YALI0A15972g, YALI0E22649g, YALI0B15598g, YALI0B06941g, YALI0C11880g, YALI0F15587g, YALI0E06479g, YALI0F07821g